RBX1: innate immunity interactions
Curated in InnateDB. Organism: Homo sapiens.

- GRK5 physically associates with DDB1-DDB2-CUL4-RBX1 complex (physical association). anti tag coimmunoprecipitation, epithelial cell, embryonic kidney cell line, PMID 22952844
- PTGS2 physically associates with RBX1 (physical association). coimmunoprecipitation, epithelial cell, cervical cancer cell line, PMID 17429597